Reaction: (S)-(-)-citronellol + NADP(+) = NADPH + Phellandral
Not balanced or not checked.
Compounds:
- (S)-(-)-citronellol (MNXM1370709; chebi:88), C10H20O, charge 0, SMILES CC(C)=CCC[C@H](C)CCO
- NADP(+) (MNXM5; chebi:58349), C21H25N7O17P3, charge -3, SMILES NC(=O)C1=CC=C[N+]([C@@H]2O[C@H](COP(=O)([O-])OP(=O)([O-])OC[C@H]3O[C@@H](N4C=NC5=C4N=CN=C5N)[C@H](OP(=O)([O-])[O-])[C@@H]3O)[C@@H](O)[C@H]2O)=C1
- NADPH (MNXM738702; chebi:57783), C21H26N7O17P3, charge -4, SMILES NC(=O)C1=CN([C@@H]2O[C@H](COP(=O)([O-])OP(=O)([O-])OC[C@H]3O[C@@H](N4C=NC5=C4N=CN=C5N)[C@H](OP(=O)([O-])[O-])[C@@H]3O)[C@@H](O)[C@H]2O)C=CC1
- Phellandral (MNXM74856; chebi:167401), C10H16O, charge 0, SMILES CC(C)C1CC=C(C=O)CC1

The same reaction in each source database:
- ModelSEED: NADP + (-)-Citronellol = NADPH + 3 H+ + 4-isopropylcyclohexenecarbaldehyde

Names: alcohol dehydrogenase [NAD(P)+]; ALCOHOL-DEHYDROGENASE-NADP+-RXN.c.metaexp.CPD-12467_CPD-7980_NADP_NADPH; alcohol dehydrogenase [NAD(P)]; alcohol:NAD(P)+ oxidoreductase; aldehyde reductase (NADPH/NADH); retinal reductase; alcohol dehydrogenase [NAD(P)(+)]
EC numbers: 1.1.1.71 (alcohol dehydrogenase [NAD(P)(+)])
Source identifiers: ModelSEED rxn35896
MetaNetX MNXR181232
